Target: hsa-miR-125a-3p
Organism: Homo sapiens
Identifier: MIMAT0004602

Regulation collected from pathway and interaction resources:
1. EGR1 (Early growth response protein 1) regulates transcription of hsa-miR-125a-3p [TransmiR; PMID 20811575, 25725290]
2. ETV4 (ETS translocation variant 4) represses transcription of hsa-miR-125a-3p [TransmiR; PMID 24913817]
3. GATA3 (Trans-acting T-cell-specific transcription factor GATA-3) induces transcription of hsa-miR-125a-3p [TransmiR; PMID 26424054]
4. KDM5B (Lysine-specific demethylase 5B) represses transcription of hsa-miR-125a-3p [TransmiR; PMID 21969366]
5. NFATC1 (Nuclear factor of activated T-cells, cytoplasmic 1) represses transcription of hsa-miR-125a-3p [TransmiR; PMID 24360988]
6. RELA (Transcription factor p65) induces transcription of hsa-miR-125a-3p [TransmiR; PMID 25601191]
7. TLR2 (Toll-like receptor 2) regulates transcription of hsa-miR-125a-3p [TransmiR; PMID 22114673]
8. TP53 (Cellular tumor antigen p53) induces transcription of hsa-miR-125a-3p [TransmiR; PMID 26389681]